Estrogen promotes actin polymerization in CA1 dendritic spines
Rapid Effects of Oestrogen on Synaptic Plasticity: Interactions with Actin and its Signaling Proteins. Alex H. Babayan, et al. J Neuroendocrinol. ;25(11):1163-1172. PMC3989941, Figure 2

Estrogen promotes actin polymerization in CA1 dendritic spines. (A) Latrunculin (500nM) effectively blocked both E2-induced increases in synaptic transmission in the control pathway (white circle) and theta burst-induced LTP in the experimental pathway (dark circle). Following a 1hr washout period, fEPSP responses to E2 was restored. (B) Infusions of latrunculin blocked, in a reversible manner, the increase in baseline synaptic responses produced by the selective ERβ agonist, WAY200070 (WAY; 100nM). Inset, representative traces collected during treatments with latrunculin, WAY, and both. Scale 1mV/5ms. (C) Top two panels compare phalloidin labeling in CA1 stratum radiatum in slices treated with 1nM E2 or vehicle (Scale bar = 5µm). E2 treatment increases spine-like profiles (arrows) relative to vehicle. Bottom two panels illustrate the effect of latrunculin (500nM) alone and in combination with E2-induced baseline phalloidin labeling. (D) The group mean (±SEM) number of phalloidin-labeled spines in area CA1b was significantly greater in slices treated with E2 compared to vehicle controls (*p < 0.001), and that latrunculin blocks E2-induced increases in phalloidin labeling. (E) Cumulative frequency distribution of phalloidin-labeling intensities in CA1b in control versus E2-treated slices; E2 caused a significant rightward shift in the distribution curve relative to controls (*p < 0.001). This effect was blocked by latrunculin. Modified from [].
